Reaction: L-prolyl-[collagen] + 2-oxoglutarate + O2 = trans-4-hydroxy-L-prolyl-[collagen] + CO2 + succinate
Not balanced or not checked.
Compounds:
- L-prolyl-[collagen] (MNXM1090343; rheaG:11676)
- 2-oxoglutarate (MNXM1368744; chebi:16810), C5H4O5, charge -2, SMILES O=C([O-])CCC(=O)C(=O)[O-]
- O2 (MNXM735438; chebi:15379), O2, charge 0, SMILES O=O
- trans-4-hydroxy-L-prolyl-[collagen] (MNXM1090345; rheaG:11680)
- CO2 (MNXM13; chebi:16526), CO2, charge 0, SMILES O=C=O
- succinate (MNXM25; chebi:30031), C4H4O4, charge -2, SMILES O=C([O-])CCC(=O)[O-]

The same reaction in each source database:
- Rhea: L-prolyl-[collagen] + 2-oxoglutarate + O2 = trans-4-hydroxy-L-prolyl-[collagen] + succinate + CO2

Names: procollagen-proline 4-dioxygenase
EC numbers: 1.14.11.2 (procollagen-proline 4-dioxygenase)
Source identifiers: Rhea 18945
MetaNetX MNXR165987
